Reaction: 4'-Formyl-5'-Cholesta-8,24-Dien-3'-Ol (MNXM1092232) + NADP(+) (MNXM5) + 2 H2O (WATER) = 4'-Hydroxymethyl-5'-Cholesta-8,24-Dien-3'-Ol (MNXM1092235) + O2 (MNXM735438) + NADPH (MNXM738702)
Not balanced or not checked.
Compounds:
- 4'-Formyl-5'-Cholesta-8,24-Dien-3'-Ol (MNXM1092232; biggM:M00959)
- NADP(+) (MNXM5; chebi:58349), C21H25N7O17P3, charge -3, SMILES NC(=O)C1=CC=C[N+]([C@@H]2O[C@H](COP(=O)([O-])OP(=O)([O-])OC[C@H]3O[C@@H](N4C=NC5=C4N=CN=C5N)[C@H](OP(=O)([O-])[O-])[C@@H]3O)[C@@H](O)[C@H]2O)=C1
- H2O (WATER; mnx:WATER), H2O, charge 0, SMILES [H]O[H]
- 4'-Hydroxymethyl-5'-Cholesta-8,24-Dien-3'-Ol (MNXM1092235; biggM:M00963)
- O2 (MNXM735438; chebi:15379), O2, charge 0, SMILES O=O
- NADPH (MNXM738702; chebi:57783), C21H26N7O17P3, charge -4, SMILES NC(=O)C1=CN([C@@H]2O[C@H](COP(=O)([O-])OP(=O)([O-])OC[C@H]3O[C@@H](N4C=NC5=C4N=CN=C5N)[C@H](OP(=O)([O-])[O-])[C@@H]3O)[C@@H](O)[C@H]2O)C=CC1

The same reaction in each source database:
- BiGG: 2 H2O H2O + Nicotinamide adenine dinucleotide phosphate + 4'-Formyl-5'-Cholesta-8,24-Dien-3'-Ol = H+ + Nicotinamide adenine dinucleotide phosphate - reduced + O2 O2 + 4'-Hydroxymethyl-5'-Cholesta-8,24-Dien-3'-Ol

Names: Methylsterol Monooxygenase

Source identifiers: BiGG HMR_1503
MetaNetX MNXR158414
